Curated chemical-gene interactions, Comparative Toxicogenomics Database
Organism: Bos taurus

Interactions in context:
- the compound inhibits the reaction [ANFT binds to ALB protein] (PMID 2121382)

Compound: Phenol (MeSH D019800)
